KIF5A (kinesin family member 5A)
Signalling relations curated in SPIKE. Organism: Homo sapiens.

- Interacts with: RAPGEF2 (Y2H) [PMID 20936779]; IFT54 (Y2H) [PMID 17145710]; MAP4K4 (Y2H) [PMID 20936779]; ITSN1 (IP) [PMID 16169070]; TP53BP2 (IP) [PMID 16169070, 16713569]